Competition assays of RedJ with acyl-RedQ versus acyl-ACPs from fatty acid biosynthesis
Structure and Function of the RedJ Protein, a Thioesterase from the Prodiginine Biosynthetic Pathway in Streptomyces coelicolor. Jonathan R. Whicher, et al. J Biol Chem. 2011 Jun 24;286(25):22558-22569. PMC3121400, F2

Competition assays of RedJ with acyl-RedQ versus acyl-ACPs from fatty acid biosynthesis. A, LC/MS analysis of a mixture of decanoyl-RedQ (right spectra, red circles) and decanoyl-AcpP (left spectra, blue circles) incubated with RedJ at 37 °C. Deconvoluted ESI mass spectra are shown at t = 0 and 10 min. RedJ hydrolyzed the two decanoyl-ACP substrates with equal efficiency. B, deconvoluted ESI mass spectra of a mixture of acetyl-RedQ (red circles) and acetyl-FabC (orange circles) incubated with RedJ at 37 °C and resolved with LC. Incubation times of t = 0, 5, and 10 min are shown. The peak corresponding to acetyl-RedQ decreased significantly after a 10-min incubation of the ACP mixture with RedJ, whereas the acetyl-FabC was undiminished.
